# Congenital myasthenic syndrome
Organism: Homo sapiens
Source: UniProt keyword, keyword

Members (25):
- AGRN, ALG14, ALG2, CHAT, CHRNA1, CHRNB1, CHRND, CHRNE, COL13A1, COLQ, DOK7, DPAGT1, GFPT1, LRP4, MUSK, MYO9A, PREPL, RAPSN, SCN4A, SLC18A3, SLC25A1, SLC5A7, SNAP25, SYT2, VAMP1